Mgll (Monoglyceride lipase, O35678), Mus musculus

Lipid metabolism enzyme curated in SwissLipids (SLP:000000521). Curated reactions: 4.

1. H2O + (9Z)-octadecenoylglycerol => glycerol + (9Z)-octadecenoate + H+ (RHEA:39956)
2. 1-hexadecanoylglycerol + H2O => hexadecanoate + H+ + glycerol (RHEA:39960)
3. H2O + 2-hexadecanoyl-sn-glycerol => glycerol + hexadecanoate + H+ (RHEA:39964)
4. 1-(9Z)-octadecenoylglycerol + H2O => H+ + glycerol + (9Z)-octadecenoate (RHEA:38488)